Kulyashov2020 - Genome-Scale Metabolic Model for Geobacillus icigianus (BioModels BIOMD0000001091): Novobiocin biosynthesis
Organism: Geobacillus icigianus
2 reactions and 6 genes.
The model assigns no subsystems; reactions are grouped by the KEGG pathway of their KEGG reaction, so a group may be only a fragment of its pathway.

1. Prephenate:NAD+ oxidoreductase(decarboxylating) (U52), EC 1.3.1.12
   NAD + Prephenate => p-hydroxyphenylpyruvate + CO2 + NADH  (cytosol)
   Genes: EP10_12385 and KFX32682.1

2. L-tyrosine:2-oxoglutarate aminotransferase (ARO9_2), EC 2.6.1.9, 2.6.1.1, 2.6.1.57, 2.6.1.5
   2-Oxoglutarate + L-Tyrosine <=> p-hydroxyphenylpyruvate + L-Glutamate  (cytosol)
   Genes: (KFX34161.1 and EP10_07505) or (KFX32681.1 and EP10_12380)

Genes: EP10_12385, KFX32682.1, KFX34161.1, EP10_07505, KFX32681.1, EP10_12380